Organism: Mus musculus
Source: MitoCarta3.0 (Rath et al. 2021, PMID:33174596)

Members (6):
- Got2 (glutamatic-oxaloacetic transaminase 2, mitochondrial): (inner membrane)
- Mdh2 (malate dehydrogenase 2, NAD (mitochondrial)): (matrix)
- Slc25a10 (solute carrier family 25 (mitochondrial carrier, dicarboxylate transporter), member 10): (inner membrane)
- Slc25a11 (solute carrier family 25 (mitochondrial carrier oxoglutarate carrier), member 11): (inner membrane)
- Slc25a12 (solute carrier family 25 (mitochondrial carrier, Aralar), member 12): (inner membrane)
- Slc25a13 (solute carrier family 25 (mitochondrial carrier, adenine nucleotide translocator), member 13): (inner membrane)

Mitochondrial pathway: Malate-aspartate shuttle
Parent terms: is a Carbohydrate metabolism
